Organism: Brachyspira hyodysenteriae (strain ATCC 49526 / WA1)

Sub-pathway: S-adenosyl-L-methionine from L-methionine
Step 1 of 1: S-adenosylmethionine synthase, gene metK (BHWA1_02419), UniProt C0QXK7, EC 2.5.1.6
  L-methionine + ATP + H2O = S-adenosyl-L-methionine + phosphate + diphosphate [RHEA:21080]
  Cofactors: Mg(2+), K(+)
  Location: Cytoplasm
  Function: Catalyzes the formation of S-adenosylmethionine (AdoMet) from methionine and ATP. The overall synthetic reaction is composed of two sequential steps, AdoMet formation and the subsequent tripolyphosphate hydrolysis which occurs prior to release of AdoMet from the enzyme.
  Evidence for the pathway: by sequence model

Pathway: S-adenosyl-L-methionine biosynthesis (amino-acid biosynthesis) in Brachyspira hyodysenteriae (strain ATCC 49526 / WA1).
